Reaction: phylloquinone (MNXM1364296) + NAD(P)H (MNXM162231) = phylloquinol (MNXM1364297) + NAD(P) (MNXM137)
Not balanced or not checked.
Compounds:
- phylloquinone (MNXM1364296; chebi:18067), C31H46O2, charge 0, SMILES CC1=C(C/C=C(\C)CCC[C@H](C)CCC[C@H](C)CCCC(C)C)C(=O)C2=C(C=CC=C2)C1=O
- NAD(P)H (MNXM162231; metacycM:NADH-P-OR-NOP), C21H26N7O14P2*, charge -2, SMILES [*]O[C@@H]1[C@H](O)[C@@H](COP(=O)([O-])OP(=O)([O-])OC[C@H]2O[C@@H](N3C=CCC(C(N)=O)=C3)[C@H](O)[C@@H]2O)O[C@H]1N1C=NC2=C1N=CN=C2N
- phylloquinol (MNXM1364297; chebi:28433), C31H48O2, charge 0, SMILES CC1=C(C/C=C(\C)CCC[C@H](C)CCC[C@H](C)CCCC(C)C)C(O)=C2C=CC=CC2=C1O
- NAD(P) (MNXM137; metacycM:NAD-P-OR-NOP), C21H25N7O14P2*, charge -1, SMILES [*]O[C@@H]1[C@H](O)[C@@H](COP(=O)([O-])OP(=O)([O-])OC[C@H]2O[C@@H]([N+]3=CC=CC(C(N)=O)=C3)[C@H](O)[C@@H]2O)O[C@H]1N1C=NC2=C(N)N=CN=C21

The same reaction in each source database:
- MetaCyc: NAD(P)H + phylloquinone + H+ => NAD(P)+ + phylloquinol
- ModelSEED: H+ + Vitamin K1 + NADH-P-OR-NOP = Phytonadiol + NAD-P-OR-NOP

Names: NAD(P)H dehydrogenase (quinone)
EC numbers: 1.6.5.2 (NAD(P)H dehydrogenase (quinone))
Source identifiers: MetaCyc RXN-19671, ModelSEED rxn47637
MetaNetX MNXR187559
